RHEA:82787: UDP-4-amino-4,6-dideoxy-N-acetyl-beta-L-altrosamine transaminase

Enzyme classification: EC 2.6.1.92, UDP-4-amino-4,6-dideoxy-N-acetyl-beta-L-altrosamine transaminase
Equation: UDP-4-amino-alpha-D-fucose + 2-oxoglutarate = UDP-4-dehydro-6-deoxy-alpha-D-glucose + L-glutamate
Left side:
- UDP-4-amino-alpha-D-fucose [UDP-4-ammonio-α-D-fucose(1−)]: CHEBI:232296; formula C15H24N3O15P2, charge -1; SMILES C[C@H]1O[C@H](OP(=O)([O-])OP(=O)([O-])OC[C@H]2O[C@@H](n3ccc(=O)[nH]c3=O)[C@H](O)[C@@H]2O)[C@H](O)[C@@H](O)[C@H]1[NH3+]
- 2-oxoglutarate [2-oxoglutarate(2−)]: CHEBI:16810; formula C5H4O5, charge -2; SMILES O=C([O-])CCC(=O)C(=O)[O-]
Right side:
- UDP-4-dehydro-6-deoxy-alpha-D-glucose [UDP-4-dehydro-6-deoxy-α-D-glucose(2−)]: CHEBI:85329; formula C15H20N2O16P2, charge -2; SMILES C[C@H]1O[C@H](OP(=O)([O-])OP(=O)([O-])OC[C@H]2O[C@@H](n3ccc(=O)[nH]c3=O)[C@H](O)[C@@H]2O)[C@H](O)[C@@H](O)C1=O
- L-glutamate [L-glutamate(1−)]: CHEBI:29985; formula C5H8NO4, charge -1; SMILES [NH3+][C@@H](CCC(=O)[O-])C(=O)[O-]
Reaction SMILES (left to right): C[C@H]1O[C@H](OP(=O)([O-])OP(=O)([O-])OC[C@H]2O[C@@H](N3C=CC(=O)NC3=O)[C@H](O)[C@@H]2O)[C@H](O)[C@@H](O)[C@H]1[NH3+].O=C([O-])CCC(=O)C(=O)[O-]>>C[C@H]1O[C@H](OP(=O)([O-])OP(=O)([O-])OC[C@H]2O[C@@H](N3C=CC(=O)NC3=O)[C@H](O)[C@@H]2O)[C@H](O)[C@@H](O)C1=O.[NH3+][C@@H](CCC(=O)[O-])C(=O)[O-]
Status: approved, chemically balanced.
Cross-references: MetaCyc RXN-18326

Enzymes curated in Swiss-Prot (1 proteins, 1 organisms):
- Bacillus cereus (strain ATCC 14579 / DSM 31 / CCUG 7414 / JCM 2152 / NBRC 15305 / NCIMB 9373 / NCTC 2599 / NRRL B-3711): pat, L-glutamate:UDP-4-keto-6-deoxy-HexNAc C''-4-aminotransferase (Q814Z4; experimental; PMID:25368324)

Literature: PMID:25368324
